Integrin alphaVbeta6 signaling
KEGG network element N01985, Homo sapiens
Type: Reference

## Definition
(FN1,TN,DSP,LAP) -> ITGAV+ITGB6 -> (Adaptor,FAK,Src)

## Steps
1) (FN1,TN,DSP,LAP) ((FN1, (TNC, TNN, TNR, TNXB), DSPP, TGFB1)) activates ITGAV+ITGB6.
2) ITGAV+ITGB6 activates (Adaptor,FAK,Src) ((((FLNA, FLNB), (TLN1, TLN2), (ACTN4, ACTN1), PXN, VCL, (FERMT1, FERMT2, FERMT3), (PARVA, PARVB, PARVG), (LIMS1, LIMS2)), PTK2, SRC)).

## Genes
  FN1; fibronectin 1 (GeneID 2335)
  TNC; tenascin C (GeneID 3371)
  TNN; tenascin N (GeneID 63923)
  TNR; tenascin R (GeneID 7143)
  TNXB; tenascin XB (GeneID 7148)
  DSPP; dentin sialophosphoprotein (GeneID 1834)
  TGFB1; transforming growth factor beta 1 (GeneID 7040)
  ITGAV; integrin subunit alpha V (GeneID 3685)
  ITGB6; integrin subunit beta 6 (GeneID 3694)
  FLNA; filamin A (GeneID 2316)
  FLNB; filamin B (GeneID 2317)
  TLN1; talin 1 (GeneID 7094)
  TLN2; talin 2 (GeneID 83660)
  ACTN4; actinin alpha 4 (GeneID 81)
  ACTN1; actinin alpha 1 (GeneID 87)
  PXN; paxillin (GeneID 5829)
  VCL; vinculin (GeneID 7414)
  FERMT1; FERM domain containing kindlin 1 (GeneID 55612)
  FERMT2; FERM domain containing kindlin 2 (GeneID 10979)
  FERMT3; FERM domain containing kindlin 3 (GeneID 83706)
  PARVA; parvin alpha (GeneID 55742)
  PARVB; parvin beta (GeneID 29780)
  PARVG; parvin gamma (GeneID 64098)
  LIMS1; LIM zinc finger domain containing 1 (GeneID 3987)
  LIMS2; LIM zinc finger domain containing 2 (GeneID 55679)
  PTK2; protein tyrosine kinase 2 (GeneID 5747)
  SRC; SRC proto-oncogene, non-receptor tyrosine kinase (GeneID 6714)

## Network maps
  Integrin signaling (nt06548)

## Pathways
  Integrin signaling (hsa04518)

## References
  Goodman SL and Picard M. Integrins as therapeutic targets. Trends Pharmacol Sci 33:405-12 (2012) doi:10.1016/j.tips.2012.04.002
  Takada Y et al. The integrins. Genome Biol 8:215 (2007) doi:10.1186/gb-2007-8-5-215
  Pang X et al. Targeting integrin pathways: mechanisms and advances in therapy. Signal Transduct Target Ther 8:1 (2023) doi:10.1038/s41392-022-01259-6
  Wan C et al. The Dentin Sialoprotein (DSP) Domain Regulates Dental Mesenchymal Cell Differentiation through a Novel Surface Receptor. Sci Rep 6:29666 (2016) doi:10.1038/srep29666
